MNXR202544: reaction in the MetaNetX namespace

Reaction: NADH (MNXM10) + H(+) (MNXM1) + NH4(+) (MNXM729302) + 2-hydroxyacetophenone (MNXM9838) = 2-hydroxy-1-phenylethan-1-amine (MNXM1379573) + NAD(+) (MNXM8) + H2O (WATER)
Mass and charge balanced.
Compounds:
- NADH (MNXM10; chebi:57945), C21H27N7O14P2, charge -2, SMILES NC(=O)C1=CN([C@@H]2O[C@H](COP(=O)([O-])OP(=O)([O-])OC[C@H]3O[C@@H](N4C=NC5=C4N=CN=C5N)[C@H](O)[C@@H]3O)[C@@H](O)[C@H]2O)C=CC1
- H(+) (MNXM1; mnx:PROTON), H, charge 1, SMILES [H+]
- NH4(+) (MNXM729302; chebi:28938), H4N, charge 1, SMILES [H][N+]([H])([H])[H]
- 2-hydroxyacetophenone (MNXM9838; chebi:28341), C8H8O2, charge 0, SMILES O=C(CO)C1=CC=CC=C1
- 2-hydroxy-1-phenylethan-1-amine (MNXM1379573; chebi:195474), C8H12NO, charge 1, SMILES [NH3+]C(CO)C1=CC=CC=C1
- NAD(+) (MNXM8; chebi:57540), C21H26N7O14P2, charge -1, SMILES NC(=O)C1=CC=C[N+]([C@@H]2O[C@H](COP(=O)([O-])OP(=O)([O-])OC[C@H]3O[C@@H](N4C=NC5=C4N=CN=C5N)[C@H](O)[C@@H]3O)[C@@H](O)[C@H]2O)=C1
- H2O (WATER; mnx:WATER), H2O, charge 0, SMILES [H]O[H]

The same reaction in each source database:
- Rhea 76891: 2-hydroxy-1-phenylethan-1-amine + NAD(+) + H2O = 2-hydroxyacetophenone + NH4(+) + NADH + H(+)
